hypothetical protein (PA1407)

Organism: Pseudomonas aeruginosa PAO1
Location: Cytoplasmic
Specific function: methyltransferase activity